Curated chemical-gene interactions, Comparative Toxicogenomics Database
Organism: Homo sapiens

Interactions in context:
- NUPR1 results in increased abundance of the compound (PMID 16822955)

Effects on cell and tissue processes:
- [NUPR1 results in increased cell population proliferation] which results in increased abundance of the compound, in Islets of Langerhans, Cells, Cultured (PMID 16822955)

Compound: C-Peptide (MeSH D002096)
